# Dinutuximab (USAN/INN)
KEGG drug D10559
Also called: Dinutuximab (genetical recombination) (JAN); Unituxin (TN)

## Properties
* Type: Peptide Monoclonal antibody
* Sequence: (Heavy chain) EVQLLQSGPE LEKPGASVMI SCKASGSSFT GYNMNWVRQN IGKSLEWIGA IDPYYGGTSY NQKFKGRATL TVDKSSSTAY MHLKSLTSED SAVYYCVSGM EYWGQGTSVT VSSASTKGPS VFPLAPSSKS TSGGTAALGC LVKDYFPEPV TVSWNSGALT SGVHTFPAVL QSSGLYSLSS VVTVPSSSLG TQTYICNVNH KPSNTKVDKR VEPKSCDKTH TCPPCPAPEL LGGPSVFLFP PKPKDTLMIS RTPEVTCVVV DVSHEDPEVK FNWYVDGVEV HNAKTKPREE QYNSTYRVVS VLTVLHQDWL NGKEYKCKVS NKALPAPIEK TISKAKGQPR EPQVYTLPPS REEMTKNQVS LTCLVKGFYP SDIAVEWESN GQPENNYKTT PPVLDSDGSF FLYSKLTVDK SRWQQGNVFS CSVMHEALHN HYTQKSLSLS PGK (Light chain) EIVMTQSPAT LSVSPGERAT LSCRSSQSLV HRNGNTYLHW YLQKPGQSPK LLIHKVSNRF SGVPDRFSGS GSGTDFTLKI SRVEAEDLGV YFCSQSTHVP PLTFGAGTKL ELKRTVAAPS VFIFPPSDEQ LKSGTASVVC LLNNFYPREA KVQWKVDNAL QSGNSQESVT EQDSKDSTYS LSSTLTLSKA DYEKHKVYAC EVTHQGLSSP VTKSFNRGEC (Disulfide bridge: H22-H96, H140-H196, H216-L220, H222-H'222, H225-H'225, H257-H317, H363-H421, H'22-H'96, H'140-H'196, H'216-L'220, H'257-H'317, H'363-H'421, L23-L93, L140-L200, L'23-L'93, L'140-L'200)

## Efficacy
* Antineoplastic, Immunomodulator, Anti-GD2 antibody

## Diseases
* Neuroblastoma

## Targets
* GD2

## Classification
* Anatomical Therapeutic Chemical (ATC) classification > L ANTINEOPLASTIC AND IMMUNOMODULATING AGENTS > L01 ANTINEOPLASTIC AGENTS > L01F MONOCLONAL ANTIBODIES AND ANTIBODY DRUG CONJUGATES > L01FX Other monoclonal antibodies and antibody drug conjugates > L01FX06 Dinutuximab beta
* USP drug classification > Antineoplastics > Monoclonal Antibody/Antibody-Drug Conjugate > Anti-GD2 Antibodies > Dinutuximab
* Therapeutic category of drugs in Japan > 4  Agents affecting cellular function > 42  Antineoplastics > 429  Miscellaneous > 4291  Other Antitumors
* New drug approvals in the USA [br08319.html] > New molecular entities and new therapeutic biological products
* New drug approvals in Europe [br08329.html] > European public assessment reports (EPAR) authorised medicine
* New drug approvals in Japan [br08318.html] > Drugs with new active ingredients
* New drug approvals in the USA, Europe and Japan [br08328.html] > Approval dates by FDA, EMA and PMDA
* Pharmacogenomic biomarkers [br08341.html] > Somatic variations in targeted cancer therapies

## Comment
* Therapeutic category: 4291
* ATC code: L01FX06
* Product: D10559<JP/US>

## Cross-references
* CAS: 1363687-32-4
* PubChem: 254741521
* » Japanese version   » Back
